Relations of Homo sapiens DPM3 in HumanCyc, through Pathway Commons
These relations were computed from reaction records, so a cited paper may support only one of the underlying steps.

DPM3 catalyses a step that follows the step catalysed by ALG10 [PMID 10835346]; ALG12 [PMID 10835346]; ALG3 [PMID 10835346]; ALG6 [PMID 10835346]; ALG8 [PMID 10835346]; ALG9 [PMID 10835346]; DOLK [PMID 10835346, 12213788, 17273964]; DOLPP1 [PMID 6243292, 10835346]; GMPPA [PMID 5946626, 9724629, 10642597, 10642602, 10835346, 11082198 and 3 more]; GMPPB [PMID 5946626, 9724629, 10642597, 10642602, 10835346, 11082198 and 3 more].
DPM3 catalyses a step that precedes the step catalysed by ALG12 [PMID 10835346]; ALG3 [PMID 10835346]; ALG9 [PMID 10835346].
DPM3 controls consumption of GDP-alpha-D-mannose(2-) [PMID 9724629, 10642597, 10642602, 10835346, 15669674, 19576565 and 1 more]; dolichyl phosphate [PMID 10835346].
DPM3 controls production of dolichyl D-mannosyl phosphate [PMID 10835346].
DPM3 is in a complex with DPM1 [PMID 10835346, 14681455, 28616799]; DPM2 [PMID 10835346, 14681455, 28616799].